Relations of Homo sapiens CDT1 in PhosphoSitePlus, through Pathway Commons

CDT1 has its phosphorylation controlled by AURKB [PMID 30154187]; CDK1 [PMID 21930785, 23312004, 23749302, 25159151, 32841231]; CDK2 [PMID 15855168, 18669648, 20363803, 21712546, 21856198, 23186163 and 6 more]; MAPK14 [PMID 21856198, 21930785, 23186163, 23312004, 23749302, 25159151 and 1 more]; MAPK8 [PMID 15855168, 18669648, 20363803, 21712546, 21856198, 21930785 and 7 more].
CDT1 has its state changed by CDK2 [PMID 11931757, 15855168, 18669648, 20363803, 21712546, 21856198 and 7 more].